Organism: Neisseria pharyngis

Sub-pathway: chorismate from D-erythrose 4-phosphate and phosphoenolpyruvate
Step 4 of 7: Shikimate dehydrogenase (NADP(+)), gene aroE, UniProt P95400, EC 1.1.1.25
  shikimate + NADP(+) = 3-dehydroshikimate + NADPH + H(+) [RHEA:17737]
  Evidence for the pathway: by sequence model

Pathway: chorismate biosynthesis (metabolic intermediate biosynthesis) in Neisseria pharyngis.
